Mitochondrial Apoptosis and Inflammation
Mitochondrial diseases: from molecular mechanisms to therapeutic advances. Haipeng Wen, et al. Signal Transduct Target Ther. 2025;10(NA). PMC11724432, F4

Mitochondrial Apoptosis and Inflammation. Components within the IMS or matrix can trigger apoptosis or inflammation if leaked into the cytosol, primarily due to the mPTP and MOMP. Upon MOMP formation and mPTP opening, cytochrome C, SMAC, and mtDNA are released into the cytosol. Cytochrome C interacts with APAF1, activating caspase 9 to initiate the caspase cascade leading to apoptosis. SMAC accelerates this process by inhibiting XIAP. After binding with mtDNA, the cGAS enzyme produces cGAMP from ATP and GTP, activating the cGAS-STING signaling pathway and inducing type I interferon expression and NF-κB activation. The NLRP3 inflammasome can also bind with (oxidized) mtDNA to promote IL-1β and IL-18 cleavage. However, caspase 3 cleaves cGAS and IRF3 during apoptosis, inhibiting inflammation. MOMP mitochondrial outer membrane permeabilization; mPTP mitochondrial permeability transition pore; SMAC second mitochondrial-derived activator of caspases; APAF1 apoptosis protease activating factor 1; XIAP X-linked inhibitor of apoptosis protein; cGAS cyclic GMP-AMP synthase; STING stimulator of interferon genes; cGAMP cyclic guanosine monophosphate–adenosine monophosphate; TBK1 TANK binding kinase 1; IKK IκB kinase; IRF3 interferon regulatory factor 3

Candidate Homo sapiens genes, from OCR of the figure and alias matching: CGAS, XIAP, APAF1, IRF3, NLRP3
